Glycerophospholipid Metabolism in Escherichia coli IHE3034 (part 1 of 2)
Subsystem of iECOK1_1307, a genome-scale metabolic model of Escherichia coli IHE3034. It holds 246 reactions and 24 genes.

reaction | equation | compartment | EC | gene rule | PMID
Acyl-(acyl carrier protein):phosphate acyltransferase (C12:0) | Dodecanoyl-ACP (n-C12:0ACP) + H+ + Phosphate => Acyl carrier protein + Dodecanoly-phosphate (n-C12:0) | cytosol | - | acpP and plsX | -
Acyl-phosphate:glycerol-3-phosphate acyltransferase (C12:0) | Dodecanoly-phosphate (n-C12:0) + Glycerol 3-phosphate => 1-dodecanoyl-sn-glycerol 3-phosphate + H+ + Phosphate | cytosol | - | plsY | -
1-tetradecanoyl-sn-glycerol 3-phosphate O-acyltransferase (n-C12:0) | 1-dodecanoyl-sn-glycerol 3-phosphate + Dodecanoyl-ACP (n-C12:0ACP) => Acyl carrier protein + 1,2-didodecanoyl-sn-glycerol 3-phosphate | cytosol | 2.3.1.51 | plsC | -
CDP-diacylglycerol synthetase (n-C12:0) | CTP + H+ + 1,2-didodecanoyl-sn-glycerol 3-phosphate => CDP-1,2-didodecanoylglycerol + Diphosphate | cytosol | 2.7.7.41 | cdsA | -
CDP-Diacylglycerol pyrophostatase (n-C12:0) | CDP-1,2-didodecanoylglycerol + H2O => CMP + 2 H+ + 1,2-didodecanoyl-sn-glycerol 3-phosphate | cytosol | 3.6.1.26 | cdh | -
Phosphatidate phosphatase (n-C12:0) | H2O + 1,2-didodecanoyl-sn-glycerol 3-phosphate => 1,2-Diacyl-sn-glycerol (didodecanoyl, n-C12:0) + Phosphate | cytosol | - | pgpB | -
Diacylglycerol kinase (n-C12:0) | 1,2-Diacyl-sn-glycerol (didodecanoyl, n-C12:0) + ATP => ADP + H+ + 1,2-didodecanoyl-sn-glycerol 3-phosphate | cytosol | - | dgkA | -
Phosphatidylglycerol synthase (n-C12:0) | CDP-1,2-didodecanoylglycerol + Glycerol 3-phosphate => CMP + H+ + Phosphatidylglycerophosphate (didodecanoyl, n-C12:0) | cytosol | 2.7.8.5 | pgsA | -
Phosphatidylglycerol phosphate phosphatase (n-C14:0) | H2O + Phosphatidylglycerophosphate (didodecanoyl, n-C12:0) => Phosphatidylglycerol (didodecanoyl, n-C12:0) + Phosphate | cytosol | 3.1.3.27 | pgpB or pgpA | -
Lysophospholipase L2 (acyltransferase, 2-acyl-glycerophosphoethanolamine, n-C12:0) | 2-Acyl-sn-glycero-3-phosphoethanolamine (n-C12:0) + Phosphatidylglycerol (didodecanoyl, n-C12:0) => Acyl phosphatidylglycerol (n-C12:0) + Sn-Glycero-3-phosphoethanolamine | cytosol | - | pldB | -
Glycerophosphodiester phosphodiesterase (Glycerophosphoethanolamine) | Sn-Glycero-3-phosphoethanolamine + H2O => Ethanolamine + Glycerol 3-phosphate + H+ | cytosol | 3.1.4.46, 3.1.4.2 | ECOK1_3870 | -
Acyl-phosphate:glycerol-3-phosphate acyltransferase (C14:0) | Glycerol 3-phosphate + Tetradecanoyl-phosphate (n-C14:0) => 1-tetradecanoyl-sn-glycerol 3-phosphate + H+ + Phosphate | cytosol | - | plsY | -
1-tetradecanoyl-sn-glycerol 3-phosphate O-acyltransferase (n-C14:0) | 1-tetradecanoyl-sn-glycerol 3-phosphate + Myristoyl-ACP (n-C14:0ACP) => Acyl carrier protein + 1,2-ditetradecanoyl-sn-glycerol 3-phosphate | cytosol | 2.3.1.51 | plsC | -
CDP-diacylglycerol synthetase (n-C14:0) | CTP + H+ + 1,2-ditetradecanoyl-sn-glycerol 3-phosphate => CDP-1,2-ditetradecanoylglycerol + Diphosphate | cytosol | 2.7.7.41 | cdsA | -
CDP-Diacylglycerol pyrophostatase (n-C14:0) | CDP-1,2-ditetradecanoylglycerol + H2O => CMP + 2 H+ + 1,2-ditetradecanoyl-sn-glycerol 3-phosphate | cytosol | 3.6.1.26 | cdh | -
Phosphatidate phosphatase (n-C14:0) | H2O + 1,2-ditetradecanoyl-sn-glycerol 3-phosphate => 1,2-Diacyl-sn-glycerol (ditetradecanoyl, n-C14:0) + Phosphate | cytosol | - | pgpB | -
Diacylglycerol kinase (n-C14:0) | 1,2-Diacyl-sn-glycerol (ditetradecanoyl, n-C14:0) + ATP => ADP + H+ + 1,2-ditetradecanoyl-sn-glycerol 3-phosphate | cytosol | - | dgkA | -
Phosphatidylglycerol synthase (n-C14:0) | CDP-1,2-ditetradecanoylglycerol + Glycerol 3-phosphate => CMP + H+ + Phosphatidylglycerophosphate (ditetradecanoyl, n-C14:0) | cytosol | - | pgsA | -
Phosphatidylglycerol phosphate phosphatase (n-C14:0) | H2O + Phosphatidylglycerophosphate (ditetradecanoyl, n-C14:0) => Phosphatidylglycerol (ditetradecanoyl, n-C14:0) + Phosphate | cytosol | - | pgpB or pgpA | -
Lysophospholipase L2 (acyltransferase, 2-acyl-glycerophosphoethanolamine, n-C14:0) | 2-Acyl-sn-glycero-3-phosphoethanolamine (n-C14:0) + Phosphatidylglycerol (ditetradecanoyl, n-C14:0) => Acyl phosphatidylglycerol (n-C14:0) + Sn-Glycero-3-phosphoethanolamine | cytosol | - | pldB | -
Lysophospholipase L2 (acyltransferase, 2-acyl-glycerophosphoglycerol, n-C14:0) | 2-Acyl-sn-glycero-3-phosphoglycerol (n-C14:0) + Phosphatidylglycerol (ditetradecanoyl, n-C14:0) => Acyl phosphatidylglycerol (n-C14:0) + Glycerophosphoglycerol | cytosol | - | pldB | -
Glycerophosphodiester phosphodiesterase (Glycerophosphoglycerol) | Glycerophosphoglycerol + H2O => Glycerol 3-phosphate + Glycerol + H+ | cytosol | 3.1.4.46 | ECOK1_3870 | -
Acyl-phosphate:glycerol-3-phosphate acyltransferase (C14:1) | Glycerol 3-phosphate + Tetradecanoyl-phosphate (n-C14:1) => 1-tetradec-7-enoyl-sn-glycerol 3-phosphate + H+ + Phosphate | cytosol | - | plsY | -
1-tetradec-7-enoyl-sn-glycerol 3-phosphate O-acyltransferase (n-C14:1) | 1-tetradec-7-enoyl-sn-glycerol 3-phosphate + Cis-tetradec-7-enoyl-[acyl-carrier protein] (n-C14:1) => Acyl carrier protein + 1,2-ditetradec-7-enoyl-sn-glycerol 3-phosphate | cytosol | 2.3.1.51 | plsC | -
CDP-diacylglycerol synthetase (n-C14:1) | CTP + H+ + 1,2-ditetradec-7-enoyl-sn-glycerol 3-phosphate => CDP-1,2-ditetradec-7-enoylglycerol + Diphosphate | cytosol | 2.7.7.41 | cdsA | -
CDP-Diacylglycerol pyrophostatase (n-C14:1) | CDP-1,2-ditetradec-7-enoylglycerol + H2O => CMP + 2 H+ + 1,2-ditetradec-7-enoyl-sn-glycerol 3-phosphate | cytosol | 3.6.1.26 | cdh | -
Phosphatidate phosphatase (n-C14:1) | H2O + 1,2-ditetradec-7-enoyl-sn-glycerol 3-phosphate => 1,2-Diacyl-sn-glycerol (ditetradec-7-enoyl, n-C14:1) + Phosphate | cytosol | - | pgpB | -
Diacylglycerol kinase (n-C14:1) | 1,2-Diacyl-sn-glycerol (ditetradec-7-enoyl, n-C14:1) + ATP => ADP + H+ + 1,2-ditetradec-7-enoyl-sn-glycerol 3-phosphate | cytosol | - | dgkA | -
Phosphatidylglycerol synthase (n-C14:1) | CDP-1,2-ditetradec-7-enoylglycerol + Glycerol 3-phosphate => CMP + H+ + Phosphatidylglycerophosphate (ditetradec-7-enoyl, n-C14:1) | cytosol | - | pgsA | -
Phosphatidylglycerol phosphate phosphatase (n-C14:1) | H2O + Phosphatidylglycerophosphate (ditetradec-7-enoyl, n-C14:1) => Phosphatidylglycerol (ditetradec-7-enoyl, n-C14:1) + Phosphate | cytosol | - | pgpB or pgpA | -
Lysophospholipase L2 (acyltransferase, 2-acyl-glycerophosphoethanolamine, n-C14:1) | 2-Acyl-sn-glycero-3-phosphoethanolamine (n-C14:1) + Phosphatidylglycerol (ditetradec-7-enoyl, n-C14:1) => Acyl phosphatidylglycerol (n-C14:1) + Sn-Glycero-3-phosphoethanolamine | cytosol | - | pldB | -
Lysophospholipase L2 (acyltransferase, 2-acyl-glycerophosphoglycerol, n-C14:1) | 2-Acyl-sn-glycero-3-phosphoglycerol (n-C14:1) + Phosphatidylglycerol (ditetradec-7-enoyl, n-C14:1) => Acyl phosphatidylglycerol (n-C14:1) + Glycerophosphoglycerol | cytosol | - | pldB | -
Phosphatidylserine syntase (n-C14:1) | CDP-1,2-ditetradec-7-enoylglycerol + L-Serine => CMP + H+ + Phosphatidylserine (ditetradec-7-enoyl, n-C14:1) | cytosol | - | pssA | -
Phosphatidylserine decarboxylase (n-C14:1) | H+ + Phosphatidylserine (ditetradec-7-enoyl, n-C14:1) => CO2 + Phosphatidylethanolamine (ditetradec-7-enoyl, n-C14:1) | cytosol | - | psd | -
Acyl-phosphate:glycerol-3-phosphate acyltransferase (C16:0) | Glycerol 3-phosphate + Hexadecanoyl-phosphate (n-C16:0) => 1-hexadecanoyl-sn-glycerol 3-phosphate + H+ + Phosphate | cytosol | - | plsY | -
1-hexadecanoyl-sn-glycerol 3-phosphate O-acyltransferase (n-C16:0) | 1-hexadecanoyl-sn-glycerol 3-phosphate + Palmitoyl-ACP (n-C16:0ACP) => Acyl carrier protein + 1,2-dihexadecanoyl-sn-glycerol 3-phosphate | cytosol | 2.3.1.51 | plsC | -
CDP-diacylglycerol synthetase (n-C16:0) | CTP + H+ + 1,2-dihexadecanoyl-sn-glycerol 3-phosphate => CDP-1,2-dihexadecanoylglycerol + Diphosphate | cytosol | 2.7.7.41 | cdsA | -
CDP-Diacylglycerol pyrophostatase (n-C16:0) | CDP-1,2-dihexadecanoylglycerol + H2O => CMP + 2 H+ + 1,2-dihexadecanoyl-sn-glycerol 3-phosphate | cytosol | 3.6.1.26 | cdh | -
Phosphatidate phosphatase (n-C16:0) | H2O + 1,2-dihexadecanoyl-sn-glycerol 3-phosphate => 1,2-Diacyl-sn-glycerol (dihexadecanoyl, n-C16:0) + Phosphate | cytosol | 3.1.3.4 | pgpB | -
Diacylglycerol kinase (n-C16:0) | 1,2-Diacyl-sn-glycerol (dihexadecanoyl, n-C16:0) + ATP => ADP + H+ + 1,2-dihexadecanoyl-sn-glycerol 3-phosphate | cytosol | 2.7.1.107 | dgkA | -
Phosphatidylglycerol synthase (n-C16:0) | CDP-1,2-dihexadecanoylglycerol + Glycerol 3-phosphate => CMP + H+ + Phosphatidylglycerophosphate (dihexadecanoyl, n-C16:0) | cytosol | 2.7.8.5 | pgsA | -
Phosphatidylglycerol phosphate phosphatase (n-C16:0) | H2O + Phosphatidylglycerophosphate (dihexadecanoyl, n-C16:0) => Phosphatidylglycerol (dihexadecanoyl, n-C16:0) + Phosphate | cytosol | 3.1.3.27 | pgpA or pgpB | -
Lysophospholipase L2 (acyltransferase, 2-acyl-glycerophosphoethanolamine, n-C16:0) | 2-Acyl-sn-glycero-3-phosphoethanolamine (n-C16:0) + Phosphatidylglycerol (dihexadecanoyl, n-C16:0) => Acyl phosphatidylglycerol (n-C16:0) + Sn-Glycero-3-phosphoethanolamine | cytosol | - | pldB | -
Lysophospholipase L2 (acyltransferase, 2-acyl-glycerophosphoglycerol, n-C16:0) | 2-Acyl-sn-glycero-3-phosphoglycerol (n-C16:0) + Phosphatidylglycerol (dihexadecanoyl, n-C16:0) => Acyl phosphatidylglycerol (n-C16:0) + Glycerophosphoglycerol | cytosol | - | pldB | -
Phosphatidylserine syntase (n-C16:0) | CDP-1,2-dihexadecanoylglycerol + L-Serine => CMP + H+ + Phosphatidylserine (dihexadecanoyl, n-C16:0) | cytosol | 2.7.8.8 | pssA | -
Phosphatidylserine decarboxylase (n-C16:0) | H+ + Phosphatidylserine (dihexadecanoyl, n-C16:0) => CO2 + Phosphatidylethanolamine (dihexadecanoyl, n-C16:0) | cytosol | 4.1.1.65 | psd | -
Acyl-phosphate:glycerol-3-phosphate acyltransferase (C16:1) | Glycerol 3-phosphate + Hexadecanoyl-phosphate (n-C16:1) => 1-hexadec-9-enoyl-sn-glycerol 3-phosphate + H+ + Phosphate | cytosol | - | plsY | -
1-hexadec-7-enoyl-sn-glycerol 3-phosphate O-acyltransferase (n-C16:1) | 1-hexadec-9-enoyl-sn-glycerol 3-phosphate + Cis-hexadec-9-enoyl-[acyl-carrier protein] (n-C16:1) => Acyl carrier protein + 1,2-dihexadec-9-enoyl-sn-glycerol 3-phosphate | cytosol | 2.3.1.51 | plsC | -
CDP-diacylglycerol synthetase (n-C16:1) | CTP + H+ + 1,2-dihexadec-9-enoyl-sn-glycerol 3-phosphate => CDP-1,2-dihexadec-9-enoylglycerol + Diphosphate | cytosol | 2.7.7.41 | cdsA | -
CDP-Diacylglycerol pyrophostatase (n-C16:1) | CDP-1,2-dihexadec-9-enoylglycerol + H2O => CMP + 2 H+ + 1,2-dihexadec-9-enoyl-sn-glycerol 3-phosphate | cytosol | 3.6.1.26 | cdh | -
Phosphatidate phosphatase (n-C16:1) | H2O + 1,2-dihexadec-9-enoyl-sn-glycerol 3-phosphate => 1,2-Diacyl-sn-glycerol (dihexadec-9-enoyl, n-C16:1) + Phosphate | cytosol | - | pgpB | -
Diacylglycerol kinase (n-C16:1) | 1,2-Diacyl-sn-glycerol (dihexadec-9-enoyl, n-C16:1) + ATP => ADP + H+ + 1,2-dihexadec-9-enoyl-sn-glycerol 3-phosphate | cytosol | - | dgkA | -
Phosphatidylglycerol synthase (n-C16:1) | CDP-1,2-dihexadec-9-enoylglycerol + Glycerol 3-phosphate => CMP + H+ + Phosphatidylglycerophosphate (dihexadec-9-enoyl, n-C16:1) | cytosol | 2.7.8.5 | pgsA | -
Phosphatidylglycerol phosphate phosphatase (n-C16:1) | H2O + Phosphatidylglycerophosphate (dihexadec-9-enoyl, n-C16:1) => Phosphatidylglycerol (dihexadec-9-enoyl, n-C16:1) + Phosphate | cytosol | 3.1.3.27 | pgpB or pgpA | -
Cyclopropane fatty acid synthase (Phosphatidylglycerol, n-C16:0) | 2 S-Adenosyl-L-methionine + Phosphatidylglycerol (dihexadec-9-enoyl, n-C16:1) => 2 S-Adenosyl-L-homocysteine + Cyclopropane phosphatidylglycerol (dihexadec-9,10-cyclo-anoyl, n-C16:0 cyclo) + 2 H+ | cytosol | 2.1.1.79 | cfa | -
Lysophospholipase L2 (acyltransferase, 2-acyl-glycerophosphoethanolamine, n-C16:1) | 2-Acyl-sn-glycero-3-phosphoethanolamine (n-C16:1) + Phosphatidylglycerol (dihexadec-9-enoyl, n-C16:1) => Acyl phosphatidylglycerol (n-C16:1) + Sn-Glycero-3-phosphoethanolamine | cytosol | - | pldB | -
Lysophospholipase L2 (acyltransferase, 2-acyl-glycerophosphoglycerol, n-C16:1) | 2-Acyl-sn-glycero-3-phosphoglycerol (n-C16:1) + Phosphatidylglycerol (dihexadec-9-enoyl, n-C16:1) => Acyl phosphatidylglycerol (n-C16:1) + Glycerophosphoglycerol | cytosol | - | pldB | -
Phosphatidylserine syntase (n-C16:1) | CDP-1,2-dihexadec-9-enoylglycerol + L-Serine => CMP + H+ + Phosphatidylserine (dihexadec-9-enoyl, n-C16:1) | cytosol | 2.7.8.8 | pssA | -
Phosphatidylserine decarboxylase (n-C16:1) | H+ + Phosphatidylserine (dihexadec-9-enoyl, n-C16:1) => CO2 + Phosphatidylethanolamine (dihexadec-9enoyl, n-C16:1) | cytosol | 4.1.1.65 | psd | -
Cyclopropane fatty acid synthase (Phosphatidylethanolamine, n-C16:0) | 2 S-Adenosyl-L-methionine + Phosphatidylethanolamine (dihexadec-9enoyl, n-C16:1) => 2 S-Adenosyl-L-homocysteine + Cyclopropane phosphatidylethanolamine (dihexadec-9,10-cyclo-anoyl, n-C16:0 cyclo) + 2 H+ | cytosol | 2.1.1.79 | cfa | -
Acyl-phosphate:glycerol-3-phosphate acyltransferase (C18:0) | Glycerol 3-phosphate + Octadecanoyl-phosphate (n-C18:0) => 1-octadecanoyl-sn-glycerol 3-phosphate + H+ + Phosphate | cytosol | - | plsY | -
1-octadecanoyl-sn-glycerol 3-phosphate O-acyltransferase (n-C18:0) | 1-octadecanoyl-sn-glycerol 3-phosphate + Octadecanoyl-ACP (n-C18:0ACP) => Acyl carrier protein + 1,2-dioctadecanoyl-sn-glycerol 3-phosphate | cytosol | 2.3.1.51 | plsC | -
CDP-diacylglycerol synthetase (n-C18:0) | CTP + H+ + 1,2-dioctadecanoyl-sn-glycerol 3-phosphate => CDP-1,2-dioctadecanoylglycerol + Diphosphate | cytosol | 2.7.7.41 | cdsA | -
CDP-Diacylglycerol pyrophostatase (n-C18:0) | CDP-1,2-dioctadecanoylglycerol + H2O => CMP + 2 H+ + 1,2-dioctadecanoyl-sn-glycerol 3-phosphate | cytosol | 3.6.1.26 | cdh | -
Phosphatidate phosphatase (n-C18:0) | H2O + 1,2-dioctadecanoyl-sn-glycerol 3-phosphate => 1,2-Diacyl-sn-glycerol (dioctadecanoyl, n-C18:0) + Phosphate | cytosol | - | pgpB | -
Diacylglycerol kinase (n-C18:0) | 1,2-Diacyl-sn-glycerol (dioctadecanoyl, n-C18:0) + ATP => ADP + H+ + 1,2-dioctadecanoyl-sn-glycerol 3-phosphate | cytosol | - | dgkA | -
Phosphatidylglycerol synthase (n-C18:0) | CDP-1,2-dioctadecanoylglycerol + Glycerol 3-phosphate => CMP + H+ + Phosphatidylglycerophosphate (dioctadecanoyl, n-C18:0) | cytosol | 2.7.8.5 | pgsA | -
Phosphatidylglycerol phosphate phosphatase (n-C18:0) | H2O + Phosphatidylglycerophosphate (dioctadecanoyl, n-C18:0) => Phosphatidylglycerol (dioctadecanoyl, n-C18:0) + Phosphate | cytosol | 3.1.3.27 | pgpA or pgpB | -
Lysophospholipase L2 (acyltransferase, 2-acyl-glycerophosphoethanolamine, n-C18:0) | 2-Acyl-sn-glycero-3-phosphoethanolamine (n-C18:0) + Phosphatidylglycerol (dioctadecanoyl, n-C18:0) => Acyl phosphatidylglycerol (n-C18:0) + Sn-Glycero-3-phosphoethanolamine | cytosol | - | pldB | -
Lysophospholipase L2 (acyltransferase, 2-acyl-glycerophosphoglycerol, n-C18:0) | 2-Acyl-sn-glycero-3-phosphoglycerol (n-C18:0) + Phosphatidylglycerol (dioctadecanoyl, n-C18:0) => Acyl phosphatidylglycerol (n-C18:0) + Glycerophosphoglycerol | cytosol | - | pldB | -
Phosphatidylserine syntase (n-C18:0) | CDP-1,2-dioctadecanoylglycerol + L-Serine => CMP + H+ + Phosphatidylserine (dioctadecanoyl, n-C18:0) | cytosol | 2.7.8.8 | pssA | -
Phosphatidylserine decarboxylase (n-C18:0) | H+ + Phosphatidylserine (dioctadecanoyl, n-C18:0) => CO2 + Phosphatidylethanolamine (dioctadecanoyl, n-C18:0) | cytosol | 4.1.1.65 | psd | -
Acyl-phosphate:glycerol-3-phosphate acyltransferase (C18:1) | Glycerol 3-phosphate + Octadecanoyl-phosphate (n-C18:1) => 1-octadec-11-enoyl-sn-glycerol 3-phosphate + H+ + Phosphate | cytosol | - | plsY | -
1-octadec-7-enoyl-sn-glycerol 3-phosphate O-acyltransferase (n-C18:1) | 1-octadec-11-enoyl-sn-glycerol 3-phosphate + Cis-octadec-11-enoyl-[acyl-carrier protein] (n-C18:1) => Acyl carrier protein + 1,2-dioctadec-11-enoyl-sn-glycerol 3-phosphate | cytosol | 2.3.1.51 | plsC | -
CDP-diacylglycerol synthetase (n-C18:1) | CTP + H+ + 1,2-dioctadec-11-enoyl-sn-glycerol 3-phosphate => CDP-1,2-dioctadec-11-enoylglycerol + Diphosphate | cytosol | 2.7.7.41 | cdsA | -
CDP-Diacylglycerol pyrophostatase (n-C18:1) | CDP-1,2-dioctadec-11-enoylglycerol + H2O => CMP + 2 H+ + 1,2-dioctadec-11-enoyl-sn-glycerol 3-phosphate | cytosol | 3.6.1.26 | cdh | -
Phosphatidate phosphatase (n-C18:1) | H2O + 1,2-dioctadec-11-enoyl-sn-glycerol 3-phosphate => 1,2-Diacyl-sn-glycerol (dioctadec-11-enoyl, n-C18:1) + Phosphate | cytosol | - | pgpB | -
Diacylglycerol kinase (n-C18:1) | 1,2-Diacyl-sn-glycerol (dioctadec-11-enoyl, n-C18:1) + ATP => ADP + H+ + 1,2-dioctadec-11-enoyl-sn-glycerol 3-phosphate | cytosol | - | dgkA | -
Phosphatidylglycerol synthase (n-C18:1) | CDP-1,2-dioctadec-11-enoylglycerol + Glycerol 3-phosphate => CMP + H+ + Phosphatidylglycerophosphate (dioctadec-11-enoyl, n-C18:1) | cytosol | 2.7.8.5 | pgsA | -
Phosphatidylglycerol phosphate phosphatase (n-C18:1) | H2O + Phosphatidylglycerophosphate (dioctadec-11-enoyl, n-C18:1) => Phosphatidylglycerol (dioctadec-11-enoyl, n-C18:1) + Phosphate | cytosol | 3.1.3.27 | pgpB or pgpA | -
Cyclopropane fatty acid synthase (Phosphatidylglycerol, n-C18:0) | 2 S-Adenosyl-L-methionine + Phosphatidylglycerol (dioctadec-11-enoyl, n-C18:1) => 2 S-Adenosyl-L-homocysteine + Cyclopropane phosphatidylglycerol (dioctadec-11,12-cyclo-anoyl, n-C18:0 cyclo) + 2 H+ | cytosol | 2.1.1.79 | cfa | -
Lysophospholipase L2 (acyltransferase, 2-acyl-glycerophosphoethanolamine, n-C18:1) | 2-Acyl-sn-glycero-3-phosphoethanolamine (n-C18:1) + Phosphatidylglycerol (dioctadec-11-enoyl, n-C18:1) => Acyl phosphatidylglycerol (n-C18:1) + Sn-Glycero-3-phosphoethanolamine | cytosol | - | pldB | -
Lysophospholipase L2 (acyltransferase, 2-acyl-glycerophosphoglycerol, n-C18:1) | 2-Acyl-sn-glycero-3-phosphoglycerol (n-C18:1) + Phosphatidylglycerol (dioctadec-11-enoyl, n-C18:1) => Acyl phosphatidylglycerol (n-C18:1) + Glycerophosphoglycerol | cytosol | - | pldB | -
Phosphatidylserine syntase (n-C18:1) | CDP-1,2-dioctadec-11-enoylglycerol + L-Serine => CMP + H+ + Phosphatidylserine (dioctadec-11-enoyl, n-C18:1) | cytosol | 2.7.8.8 | pssA | -
Phosphatidylserine decarboxylase (n-C18:1) | H+ + Phosphatidylserine (dioctadec-11-enoyl, n-C18:1) => CO2 + Phosphatidylethanolamine (dioctadec-11-enoyl, n-C18:1) | cytosol | 4.1.1.65 | psd | -
Cyclopropane fatty acid synthase (Phosphatidylethanolamine, n-C18:0) | 2 S-Adenosyl-L-methionine + Phosphatidylethanolamine (dioctadec-11-enoyl, n-C18:1) => 2 S-Adenosyl-L-homocysteine + Cyclopropane phosphatidylethanolamine (dioctadec-11,12-cyclo-anoyl, n-C18:0 cyclo) + 2 H+ | cytosol | 2.1.1.79 | cfa | -
Glycerol-3-phosphate acyltransferase (C12:0) | Dodecanoyl-ACP (n-C12:0ACP) + Glycerol 3-phosphate => 1-dodecanoyl-sn-glycerol 3-phosphate + Acyl carrier protein | cytosol | 2.3.1.15 | acpP and plsB | -
Glycerol-3-phosphate acyltransferase (C14:0) | Glycerol 3-phosphate + Myristoyl-ACP (n-C14:0ACP) => 1-tetradecanoyl-sn-glycerol 3-phosphate + Acyl carrier protein | cytosol | 2.3.1.15 | acpP and plsB | -
Glycerol-3-phosphate acyltransferase (C14:1) | Glycerol 3-phosphate + Cis-tetradec-7-enoyl-[acyl-carrier protein] (n-C14:1) => 1-tetradec-7-enoyl-sn-glycerol 3-phosphate + Acyl carrier protein | cytosol | 2.3.1.15 | acpP and plsB | -
Glycerol-3-phosphate acyltransferase (C16:0) | Glycerol 3-phosphate + Palmitoyl-ACP (n-C16:0ACP) => 1-hexadecanoyl-sn-glycerol 3-phosphate + Acyl carrier protein | cytosol | 2.3.1.15 | acpP and plsB | -
Glycerol-3-phosphate acyltransferase (C16:1) | Glycerol 3-phosphate + Cis-hexadec-9-enoyl-[acyl-carrier protein] (n-C16:1) => 1-hexadec-9-enoyl-sn-glycerol 3-phosphate + Acyl carrier protein | cytosol | 2.3.1.15 | acpP and plsB | -
Glycerol-3-phosphate acyltransferase (C18:0) | Glycerol 3-phosphate + Octadecanoyl-ACP (n-C18:0ACP) => 1-octadecanoyl-sn-glycerol 3-phosphate + Acyl carrier protein | cytosol | 2.3.1.15 | acpP and plsB | -
Glycerol-3-phosphate acyltransferase (C18:1) | Glycerol 3-phosphate + Cis-octadec-11-enoyl-[acyl-carrier protein] (n-C18:1) => 1-octadec-11-enoyl-sn-glycerol 3-phosphate + Acyl carrier protein | cytosol | 2.3.1.15 | acpP and plsB | -
Phosphatidylserine syntase (n-C14:0) | CDP-1,2-ditetradecanoylglycerol + L-Serine => CMP + H+ + Phosphatidylserine (ditetradecanoyl, n-C14:0) | cytosol | - | pssA | -
Phosphatidylserine decarboxylase (n-C14:0) | H+ + Phosphatidylserine (ditetradecanoyl, n-C14:0) => CO2 + Phosphatidylethanolamine (ditetradecanoyl, n-C14:0) | cytosol | - | psd | -
Lysophospholipase L2 (acyltransferase, 2-acyl-glycerophosphoglycerol, n-C12:0) | 2-Acyl-sn-glycero-3-phosphoglycerol (n-C12:0) + Phosphatidylglycerol (didodecanoyl, n-C12:0) => Acyl phosphatidylglycerol (n-C12:0) + Glycerophosphoglycerol | cytosol | - | pldB | -
Phosphatidylserine syntase (n-C12:0) | CDP-1,2-didodecanoylglycerol + L-Serine => CMP + H+ + Phosphatidylserine (didodecanoyl, n-C12:0) | cytosol | 2.7.8.8 | pssA | -
Phosphatidylserine decarboxylase (n-C12:0) | H+ + Phosphatidylserine (didodecanoyl, n-C12:0) => CO2 + Phosphatidylethanolamine (didodecanoyl, n-C12:0) | cytosol | 4.1.1.65 | psd | -
Acylphosphatase (C12:0) | Dodecanoly-phosphate (n-C12:0) + H2O => Dodecanoate (n-C12:0) + 2 H+ + Phosphate | cytosol | - | ECOK1_1030 | -
2-acyl-glycerophospho-ethanolamine acyltransferase (n-C12:0) | 2-Acyl-sn-glycero-3-phosphoethanolamine (n-C12:0) + ATP + Dodecanoate (n-C12:0) => AMP + Phosphatidylethanolamine (didodecanoyl, n-C12:0) + Diphosphate | cytosol | - | aas | -
2-acyl-glycerophospho-glycerol acyltransferase (n-C12:0) | 2-Acyl-sn-glycero-3-phosphoglycerol (n-C12:0) + ATP + Dodecanoate (n-C12:0) => AMP + Phosphatidylglycerol (didodecanoyl, n-C12:0) + Diphosphate | cytosol | - | aas | -
Acyl-(acyl carrier protein):phosphate acyltransferase (C14:0) | H+ + Myristoyl-ACP (n-C14:0ACP) + Phosphate => Acyl carrier protein + Tetradecanoyl-phosphate (n-C14:0) | cytosol | - | acpP and plsX | -
Acylphosphatase (C14:0) | H2O + Tetradecanoyl-phosphate (n-C14:0) => 2 H+ + Phosphate + Tetradecanoate (n-C14:0) | cytosol | - | ECOK1_1030 | -
2-acyl-glycerophospho-ethanolamine acyltransferase (n-C14:0) | 2-Acyl-sn-glycero-3-phosphoethanolamine (n-C14:0) + ATP + Tetradecanoate (n-C14:0) => AMP + Phosphatidylethanolamine (ditetradecanoyl, n-C14:0) + Diphosphate | cytosol | - | aas | -
2-acyl-glycerophospho-glycerol acyltransferase (n-C14:0) | 2-Acyl-sn-glycero-3-phosphoglycerol (n-C14:0) + ATP + Tetradecanoate (n-C14:0) => AMP + Phosphatidylglycerol (ditetradecanoyl, n-C14:0) + Diphosphate | cytosol | - | aas | -
Acyl-(acyl carrier protein):phosphate acyltransferase (C14:1) | H+ + Phosphate + Cis-tetradec-7-enoyl-[acyl-carrier protein] (n-C14:1) => Acyl carrier protein + Tetradecanoyl-phosphate (n-C14:1) | cytosol | - | acpP and plsX | -
Acylphosphatase (C14:1) | H2O + Tetradecanoyl-phosphate (n-C14:1) => 2 H+ + Phosphate + Tetradecenoate (n-C14:1) | cytosol | - | ECOK1_1030 | -
2-acyl-glycerophospho-ethanolamine acyltransferase (n-C14:1) | 2-Acyl-sn-glycero-3-phosphoethanolamine (n-C14:1) + ATP + Tetradecenoate (n-C14:1) => AMP + Phosphatidylethanolamine (ditetradec-7-enoyl, n-C14:1) + Diphosphate | cytosol | - | aas | -
2-acyl-glycerophospho-glycerol acyltransferase (n-C14:1) | 2-Acyl-sn-glycero-3-phosphoglycerol (n-C14:1) + ATP + Tetradecenoate (n-C14:1) => AMP + Phosphatidylglycerol (ditetradec-7-enoyl, n-C14:1) + Diphosphate | cytosol | - | aas | -
Acyl-(acyl carrier protein):phosphate acyltransferase (C16:0) | H+ + Palmitoyl-ACP (n-C16:0ACP) + Phosphate => Acyl carrier protein + Hexadecanoyl-phosphate (n-C16:0) | cytosol | - | acpP and plsX | -
Acylphosphatase (C16:0) | H2O + Hexadecanoyl-phosphate (n-C16:0) => 2 H+ + Hexadecanoate (n-C16:0) + Phosphate | cytosol | - | ECOK1_1030 | -
2-acyl-glycerophospho-ethanolamine acyltransferase (n-C16:0) | 2-Acyl-sn-glycero-3-phosphoethanolamine (n-C16:0) + ATP + Hexadecanoate (n-C16:0) => AMP + Phosphatidylethanolamine (dihexadecanoyl, n-C16:0) + Diphosphate | cytosol | 2.3.1.40 | aas | -
2-acyl-glycerophospho-glycerol acyltransferase (n-C16:0) | 2-Acyl-sn-glycero-3-phosphoglycerol (n-C16:0) + ATP + Hexadecanoate (n-C16:0) => AMP + Phosphatidylglycerol (dihexadecanoyl, n-C16:0) + Diphosphate | cytosol | - | aas | -
Acyl-(acyl carrier protein):phosphate acyltransferase (C16:1) | H+ + Cis-hexadec-9-enoyl-[acyl-carrier protein] (n-C16:1) + Phosphate => Acyl carrier protein + Hexadecanoyl-phosphate (n-C16:1) | cytosol | - | acpP and plsX | -
Acylphosphatase (C16:1) | H2O + Hexadecanoyl-phosphate (n-C16:1) => 2 H+ + Hexadecenoate (n-C16:1) + Phosphate | cytosol | - | ECOK1_1030 | -
2-acyl-glycerophospho-ethanolamine acyltransferase (n-C16:1) | 2-Acyl-sn-glycero-3-phosphoethanolamine (n-C16:1) + ATP + Hexadecenoate (n-C16:1) => AMP + Phosphatidylethanolamine (dihexadec-9enoyl, n-C16:1) + Diphosphate | cytosol | - | aas | -
2-acyl-glycerophospho-glycerol acyltransferase (n-C16:1) | 2-Acyl-sn-glycero-3-phosphoglycerol (n-C16:1) + ATP + Hexadecenoate (n-C16:1) => AMP + Phosphatidylglycerol (dihexadec-9-enoyl, n-C16:1) + Diphosphate | cytosol | - | aas | -
Acyl-(acyl carrier protein):phosphate acyltransferase (C18:0) | H+ + Octadecanoyl-ACP (n-C18:0ACP) + Phosphate => Acyl carrier protein + Octadecanoyl-phosphate (n-C18:0) | cytosol | - | acpP and plsX | -
Acylphosphatase (C18:0) | H2O + Octadecanoyl-phosphate (n-C18:0) => 2 H+ + Octadecanoate (n-C18:0) + Phosphate | cytosol | - | ECOK1_1030 | -
2-acyl-glycerophospho-ethanolamine acyltransferase (n-C18:0) | 2-Acyl-sn-glycero-3-phosphoethanolamine (n-C18:0) + ATP + Octadecanoate (n-C18:0) => AMP + Phosphatidylethanolamine (dioctadecanoyl, n-C18:0) + Diphosphate | cytosol | 2.3.1.40 | aas | -
2-acyl-glycerophospho-glycerol acyltransferase (n-C18:0) | 2-Acyl-sn-glycero-3-phosphoglycerol (n-C18:0) + ATP + Octadecanoate (n-C18:0) => AMP + Phosphatidylglycerol (dioctadecanoyl, n-C18:0) + Diphosphate | cytosol | - | aas | -
Acyl-(acyl carrier protein):phosphate acyltransferase (C18:1) | H+ + Cis-octadec-11-enoyl-[acyl-carrier protein] (n-C18:1) + Phosphate => Acyl carrier protein + Octadecanoyl-phosphate (n-C18:1) | cytosol | - | acpP and plsX | -
Acylphosphatase (C18:1) | H2O + Octadecanoyl-phosphate (n-C18:1) => 2 H+ + Octadecenoate (n-C18:1) + Phosphate | cytosol | - | ECOK1_1030 | -
2-acyl-glycerophospho-ethanolamine acyltransferase (n-C18:1) | 2-Acyl-sn-glycero-3-phosphoethanolamine (n-C18:1) + ATP + Octadecenoate (n-C18:1) => AMP + Phosphatidylethanolamine (dioctadec-11-enoyl, n-C18:1) + Diphosphate | cytosol | - | aas | -